Regulated entity: SOX12
Type: protein
Organism: Homo sapiens
Identifier: O15370
Protein name: Transcription factor SOX-12

Curated causal relations that act on it:
1. miR-342-3p (microRNA) destabilizes SOX12 by post transcriptional regulation.
  Evidence (PMID 36120594; Homo sapiens, KG-1 cell): MiR-342-3p Inhibits Acute Myeloid Leukemia Progression by Targeting SOX12